Organism: Homo sapiens

Steps:

Step 1. Defective STRA6 does not transport atROL
Failed reaction: it does not take place, and no products form. Normal inputs: TTR:RBP4:atROL:STRA6 mutants
Compartment: plasma membrane
Defects in STRA6 cause microphthalmia syndromic type 9 (MCOPS9, Matthew-Wood syndrome or Spear syndrome; MIM:601186) (Chassaing et al. 2009). Mutiple systems are affected by this fatal syndrome including occular and cardiac abnormalities. Microphthalmia (also called microphthalmos, nanophthalmia or nanophthalmos) is a developmental disorder of the eye that literally means small eye and in most cases results in blindness. Common loss-of-function mutations causing MCOPS9 are P90L, P293L, and T321P, T644M, R655C (Pasutto et al. 2007) and W23* (West at al. 2009).
Where:
  TTR:RBP4:atROL:STRA6 mutants = complex of TTR:RBP4:atROL, STRA6 mutants
  TTR:RBP4:atROL = complex of RBP4:atROL, TTR tetramer
  RBP4:atROL = complex of RBP4(19-201), atROL
  atROL = all-trans-retinol
  TTR tetramer = complex of 4 TTR
  STRA6 mutants = any of STRA6 P90L, STRA6 R655C, STRA6 T321P, STRA6 T644M, STRA6 W23*, STRA6 P293L
PMID: 19309693, 17273977, 19213032

Members (3): RBP4, STRA6, TTR

Name of the pathway: Defective visual phototransduction due to STRA6 loss of function
Reactome R-HSA-9918449

Part of: Retinoid cycle disease events

Defects in STRA6 cause microphthalmia syndromic type 9 (MCOPS9, Matthew-Wood syndrome or Spear syndrome; MIM:601186) (Chassaing et al. 2009). Mutiple systems are affected by this fatal syndrome including occular and cardiac abnormalities. Microphthalmia (also called microphthalmos, nanophthalmia or nanophthalmos) is a developmental disorder of the eye that literally means small eye and in most cases results in blindness.
PMID: 19309693